MNXR104788: Fatty Acid Intracellular Transport, Mitochondrial

Reaction: (6Z,9Z,12Z,15Z,18Z)-tetracosapentaenoyl-CoA [side 1] = (6Z,9Z,12Z,15Z,18Z)-tetracosapentaenoyl-CoA [side 2]
Mass and charge balanced. Transport between compartments.
Compounds:
- (6Z,9Z,12Z,15Z,18Z)-tetracosapentaenoyl-CoA (MNXM1103884; chebi:74084), C45H68N7O17P3S, charge -4, SMILES CCCCC/C=C\C/C=C\C/C=C\C/C=C\C/C=C\CCCCC(=O)SCCNC(=O)CCNC(=O)[C@H](O)C(C)(C)COP(=O)([O-])OP(=O)([O-])OC[C@H]1O[C@@H](N2C=NC3=C2N=CN=C3N)[C@H](O)[C@@H]1OP(=O)([O-])[O-]

The same reaction in each source database:
- BiGG TETPENT6COAtm (Fatty Acid Intracellular Transport, Mitochondrial): Tetracosapentaenoyl coenzyme A, n-6 [mitochondrion] = Tetracosapentaenoyl coenzyme A, n-6 [cytosol]
- BiGG TETPENT6COAtx (Fatty acid intracellular transport): Tetracosapentaenoyl coenzyme A, n-6 [peroxisome] = Tetracosapentaenoyl coenzyme A, n-6 [cytosol]
- VMH TETPENT6COAtm: tetracosapentaenoyl coenzyme A, n-6 [cytosol] => tetracosapentaenoyl coenzyme A, n-6 [mitochondrion]
- VMH TETPENT6COAtx: tetracosapentaenoyl coenzyme A, n-6 [cytosol] => tetracosapentaenoyl coenzyme A, n-6 [peroxisome]
